HIST1H4H: innate immunity interactions
Curated in InnateDB. Organism: Homo sapiens.

BMI1 interacts with HIST1H4H (physical association). coimmunoprecipitation, epithelial cell, prostate gland, PMID 24457600
HIST1H4H interacts with CREB1 (physical association; HIST1H4H dna). chromatin immunoprecipitation array, lymphocyte, chronic myeloid leukemia cell line, PMID 18160048
LYL1 interacts with HIST1H4H (physical association; HIST1H4H dna). chromatin immunoprecipitation array, lymphocyte, chronic myeloid leukemia cell line, PMID 18160048